Exploring the metabolic landscape of pancreatic ductal adenocarcinoma cells using genome-scale metabolic modeling
Exploring the metabolic landscape of pancreatic ductal adenocarcinoma cells using genome-scale metabolic modeling. Mohammad Mazharul Islam, et al. iScience. 2022 Jun 17;25(6):104483. PMC9194136, F5

Distinct metabolic features of PDAC cellsBlue and red pathway lines denote expanded and shrunk reaction flux in PDAC compared to the healthy pancreas model, respectively. The lines thicknesses approximate the magnitude of the fold change of reaction flux in PDAC. ACLY: ATP-citrate lyase; Asp: aspartate; FASN: fatty acid synthase; Gln: glutamine; GLS1: glutaminase; Glu: glutamate; GOT: glutamic-oxaloacetic transaminase; GPX: glutathione peroxidase; GSH: glutathione reduced; GSSG: glutathione oxidized; LDHA: lactate dehydrogenase A; ME: malic enzyme; OAA: oxaloacetic acid; TCA: tricarboxylic acid; VLC: very long chain.

Candidate Homo sapiens genes, from OCR of the figure and alias matching: KRAS, LDHA, ACLY, GOT2, FASN, ME1, MAL
Candidate Mus musculus genes, from OCR of the figure and alias matching: Kras, Ldha, Acly, Got2, Fasn, Me1, Mal, H20
